Organism: Homo sapiens
Source: DisGeNet, disease

Members (2):
1. ADAMTSL4, FBN1

Category: Ectopia lentis isolated